Organism: Mus musculus
Source: CellChatDB v2

Ligand -> receptor pairs (+ joins subunits):
Gas6 -> Axl (secreted signaling; PMID 27801848)
Gas6 -> Mertk (secreted signaling; PMID 27801848)
Gas6 -> Tyro3 (secreted signaling; PMID 27801848)

Ligand-side genes: Gas6 (Growth arrest-specific protein 6)
Receptor genes: Axl (Tyrosine-protein kinase receptor UFO); Mertk (Tyrosine-protein kinase Mer); Tyro3 (Tyrosine-protein kinase receptor TYRO3)

Signalling family: GAS signalling